unc45b (ZFIN:ZDB-GENE-020919-3)
Organism: Danio rerio
Type: Gene Ontology causal activity model

Annotated activities:
- unc45b acts causally upstream of or within skeletal muscle organ development [mutant phenotype: PMID 20440001]
- unc45b acts causally upstream of or within cardiac muscle tissue development [mutant phenotype: PMID 17189627]
- unc45b acts causally upstream of or within muscle cell development [mutant phenotype: PMID 24613615]
- unc45b acts causally upstream of or within skeletal muscle tissue development [mutant phenotype: PMID 17189627]
- unc45b acts causally upstream of or within lens development in camera-type eye [mutant phenotype: PMID 24549050]
- unc45b acts causally upstream of or within myofibril assembly [mutant phenotype: PMID 17586488]
- unc45b has protein binding [physical interaction: PMID 17586488]
Other statements:
- unc45b (located in Z disc) [direct assay: PMID 18347070]
- unc45b (located in cytoplasm) [direct assay: PMID 18347070]